Candidate Homo sapiens genes, from OCR of the figure and alias matching: AKT2, PIK3R5, AKT1, FOXO3, PIK3R6, PIK3R4, PIK3CA, PIK3CD, BAX, AKT3, PIK3CB, PIK3R3, PTEN, PIK3CG

Caption: Pentagons indicate whether a given component of the pathway was upregulated (upward arrow) or downregulated (downward arrow) in FCs from the BL and NC groups. Lines ending in arrowheads indicate stimulation, whereas lines ending in bars indicate blockage.
Paper: The role of the PI3K-Akt signaling pathway in the developmental competence of bovine oocytes. Gabriella Mamede Andrade, et al. PLoS One. 2017;12(9):e0185045. PMC5602670, F4
Pathway figure: The PI3K-Akt signaling pathway in the developmental competence of bovine oocytes
